Comparison models summarizing how eIF4E is not only downstream of the PI3K–AKT pathway (left) but can modulate this PI3K–Akt axis through NBS1 (right)
The eIF4E RNA regulon promotes the Akt signaling pathway. Biljana Culjkovic, et al. J Cell Biol. 2008 Apr 7;181(1):51-63. PMC2287285, F7

Comparison models summarizing how eIF4E is not only downstream of the PI3K–AKT pathway (left) but can modulate this PI3K–Akt axis through NBS1 (right). Furthermore, several downstream effectors of Akt (e.g., cyclin A2, B1, D1, and E, Mdm2, and c-Myc) are also targets for eIF4E regulation at the mRNA export level, giving rise to a putative feedback loop. For simplicity, arrows indicate downstream effects (such as phosphorylation), but arrows do not necessarily indicate a single-step process. In yellow are some of the known subsets of mRNAs sensitive to eIF4E export activity that are also downstream effectors of Akt. PML's role as an inhibitor of eIF4E is also shown.

Text mining of the figure suggests these Homo sapiens genes: PML, EIF4E, CCNA2, CCNB1, CCND1, CCNE1, MDM2
